Organism: Campylobacter curvus (strain 525.92)

Sub-pathway: L-histidine from 5-phospho-alpha-D-ribose 1-diphosphate
Step 1 of 9: ATP phosphoribosyltransferase, gene hisG (Ccur92_04770), UniProt A7GX39, EC 2.4.2.17
  1-(5-phospho-beta-D-ribosyl)-ATP + diphosphate = 5-phospho-alpha-D-ribose 1-diphosphate + ATP [RHEA:18473]
  Location: Cytoplasm
  Evidence for the pathway: by sequence model
Step 4 of 9: 1-(5-phosphoribosyl)-5-[(5-phosphoribosylamino)methylideneamino] imidazole-4-carboxamide isomerase, gene hisA (Ccur92_04170), UniProt A7GWX9, EC 5.3.1.16
  1-(5-phospho-beta-D-ribosyl)-5-[(5-phospho-beta-D-ribosylamino)methylideneamino]imidazole-4-carboxamide = 5-[(5-phospho-1-deoxy-D-ribulos-1-ylimino)methylamino]-1-(5-phospho-beta-D-ribosyl)imidazole-4-carboxamide [RHEA:15469]
  Location: Cytoplasm
  Evidence for the pathway: by sequence model
Step 5 of 9: Imidazole glycerol phosphate synthase subunit HisF, gene hisF (Ccur92_00530), UniProt A7GVW5, EC 4.3.2.10
  5-[(5-phospho-1-deoxy-D-ribulos-1-ylimino)methylamino]-1-(5-phospho-beta-D-ribosyl)imidazole-4-carboxamide + L-glutamine = D-erythro-1-(imidazol-4-yl)glycerol 3-phosphate + 5-amino-1-(5-phospho-beta-D-ribosyl)imidazole-4-carboxamide + L-glutamate + H(+) [RHEA:24793]
  Location: Cytoplasm
  Evidence for the pathway: by sequence model
Step 6 of 9: Imidazoleglycerol-phosphate dehydratase, gene hisB (Ccur92_06000), UniProt A7GXG2, EC 4.2.1.19
  D-erythro-1-(imidazol-4-yl)glycerol 3-phosphate = 3-(imidazol-4-yl)-2-oxopropyl phosphate + H2O [RHEA:11040]
  Location: Cytoplasm
  Evidence for the pathway: by sequence model
Step 7 of 9: Histidinol-phosphate aminotransferase, gene hisC (Ccur92_15720), UniProt A7H084, EC 2.6.1.9
  L-histidinol phosphate + 2-oxoglutarate = 3-(imidazol-4-yl)-2-oxopropyl phosphate + L-glutamate [RHEA:23744]
  Cofactors: pyridoxal 5'-phosphate
  Evidence for the pathway: by sequence model

Pathway: L-histidine biosynthesis (amino-acid biosynthesis) in Campylobacter curvus (strain 525.92).
